L-asparagine degradation I (MetaCyc pathway; reactions matched in BKMS-react)

1. L-asparagine + H2O = L-aspartate + NH3
   enzyme: tryptophanyl aminopeptidase (EC 3.4.11.17); beta-aspartyl-peptidase (EC 3.4.19.5) [Homo sapiens ASRGL1; Mus musculus Asrgl1; Escherichia coli K-12 iaaA; Arabidopsis thaliana At5g61540, At5g08100, At3g16150]; asparaginase (EC 3.5.1.1) [Homo sapiens ASRGL1, ASPG; Mus musculus Asrgl1, Aspg; Saccharomyces cerevisiae S288C ASP3-1, ASP3-2, ASP3-3, ASP3-4, ASP1; Escherichia coli K-12 ansA, ansB; Bacillus subtilis subsp. subtilis str. 168 ansA, ansZ]; aryl-acylamidase (EC 3.5.1.13); glutaminase (EC 3.5.1.2) [Homo sapiens ASNS, QRSL1, GLS, GLS2, CAD; Mus musculus Asns, Qrsl1, Gls, Gls2, Cad; Saccharomyces cerevisiae S288C HER2, HIS7, URA2, SNO1, SNO2, SNO3; Escherichia coli K-12 glsA1, glsA2, hisH; Arabidopsis thaliana GATA, HISN4, PDX2; Bacillus subtilis subsp. subtilis str. 168 gatA, glsA1, glsA2, hisH, pdxT, purQ]; N4-(beta-N-acetylglucosaminyl)-L-asparaginase (EC 3.5.1.26) [Homo sapiens AGA; Mus musculus Aga]; omega-amidase (EC 3.5.1.3) [Homo sapiens NIT2; Mus musculus Nit2; Saccharomyces cerevisiae S288C NIT3; Escherichia coli K-12 yafV; Arabidopsis thaliana NLP3]; glutamin-(asparagin-)ase (EC 3.5.1.38); cyanoalanine nitrilase (EC 3.5.5.4) [Arabidopsis thaliana NIT4]
   note: natural substrates
   ids: KEGG R00485; MetaCyc ASPARAGHYD-RXN; SABIO-RK 917; BRENDA BR22679
Gene names in square brackets are Swiss-Prot proteins with that EC number.